Organism: Legionella pneumophila subsp. pneumophila (strain Philadelphia 1 / ATCC 33152 / DSM 7513)

Member: Bifunctional protein FolD, gene folD (lpg1297), UniProt Q5ZVZ1, EC 1.5.1.5, 3.5.4.9
  (6R)-5,10-methylene-5,6,7,8-tetrahydrofolate + NADP(+) = (6R)-5,10-methenyltetrahydrofolate + NADPH [RHEA:22812]
  (6R)-5,10-methenyltetrahydrofolate + H2O = (6R)-10-formyltetrahydrofolate + H(+) [RHEA:23700]
  Evidence for the pathway: by sequence model
Member: Serine hydroxymethyltransferase, gene glyA (lpg0725), UniProt Q5ZXK6, EC 2.1.2.1
  (6R)-5,10-methylene-5,6,7,8-tetrahydrofolate + glycine + H2O = (6S)-5,6,7,8-tetrahydrofolate + L-serine [RHEA:15481]
  Cofactors: pyridoxal 5'-phosphate
  Location: Cytoplasm
  Evidence for the pathway: by sequence model

Pathway: tetrahydrofolate interconversion (one-carbon metabolism) in Legionella pneumophila subsp. pneumophila (strain Philadelphia 1 / ATCC 33152 / DSM 7513).
